Organism: Homo sapiens

Regulation collected from pathway and interaction resources:
1. FOXP3 (Forkhead box protein P3) regulates transcription of [this gene product] [HTRIdb; PMID 20554955]
2. Binding partners, no direction known: GOLM1 [HPRD, SPIKE; PMID 16169070]; TBCD [HPRD, SPIKE; PMID 16169070]

Intercellular roles and location: intracellular, transmembrane, transmembrane predicted

Target: DEXI
Identifier: O95424
Protein name: Dexamethasone-induced protein